Type: protein
Organism: Homo sapiens

Targets:
- [this protein] up-regulates Synaptic_vesicle_recycling (phenotype) (indirect). PMID 10823955
- [this protein] up-regulates the activity of MYO1E by binding. PMID 17257598
- [this protein] up-regulates the activity of SYP by binding. PMID 10823955

Regulator: DNM1
Identifier: Q05193
Protein name: Dynamin-1